A KEGG ortholog group

Reactions catalysed:
  Trithionate + HO- + NAD+ + 2 H2O <=> 3 HSO3- + NADH + H+ (R00295)
  Protein-trisulfide + NAD+ + 3 H2O <=> Protein dithiol + Sulfite + NADH + H+ (R00861)
  2,4-Diamino-6-hydroxylaminotoluene <=> 2,4,6-Triaminotoluene (R08035)

Pathways:
  Nitrotoluene degradation (map00633)
  Sulfur metabolism (map00920)
  Metabolic pathways (map01100)
  Microbial metabolism in diverse environments (map01120)
  Sulfur cycle (map01320)

Modules:
  Dissimilatory sulfate reduction, sulfate => H2S (M00596)

Name of this ortholog: dissimilatory sulfite reductase flavoprotein subunit
KEGG ortholog K27196
Symbol: dsrL

Cross-references:
  COG: COG0493

References:
  Pott AS and Dahl C. Sirohaem sulfite reductase and other proteins encoded by genes at the dsr locus of Chromatium vinosum are involved in the oxidation of intracellular sulfur. Microbiology 144 ( Pt 7):1881-94 (1998) PMID:9695921
  Loffler M et al. DsrL mediates electron transfer between NADH and rDsrAB in Allochromatium vinosum. Environ Microbiol 22:783-795 (2020) doi:10.1111/1462-2920.14899
